erythritol degradation I (MetaCyc pathway; reactions matched in BKMS-react)

1. D-erythritol 1-phosphate + NADP+ = D-erythrulose 1-phosphate + NADPH + H+
   enzyme: D-erythritol 1-phosphate dehydrogenase (EC 1.1.1.402)
   note: natural substrates
   ids: MetaCyc RXN-17768; BRENDA BR51643
2. D-erythrulose 1-phosphate = L-erythrulose 1-phosphate
   enzyme: D-erythrulose 1-phosphate 3-epimerase (EC 5.1.3.38)
   note: natural substrates
   ids: MetaCyc RXN-17771; BRENDA BR51723
3. L-erythrulose 1-phosphate = D-erythrulose 4-phosphate
   enzyme: L-erythrulose 1-phosphate isomerase (EC 5.3.1.33)
   note: natural substrates
   ids: MetaCyc RXN-17772; BRENDA BR51725
4. D-erythrulose 4-phosphate = D-erythrose 4-phosphate
   enzyme: ribulose-phosphate 3-epimerase (EC 5.1.3.1) [Homo sapiens RPEL1, RPE; Mus musculus Rpe; Saccharomyces cerevisiae S288C RPE1; Escherichia coli K-12 rpe; Arabidopsis thaliana RPE; Bacillus subtilis subsp. subtilis str. 168 rpe]; D-erythrulose 4-phosphate isomerase (EC 5.3.1.34)
   note: natural substrates
   ids: MetaCyc RXN-17762; BRENDA BR51726
5. ATP + erythritol = ADP + D-erythritol 1-phosphate
   enzyme: erythritol kinase (D-erythritol 1-phosphate-forming) (EC 2.7.1.215)
   note: natural substrates
   ids: MetaCyc RXN-17770; BRENDA BR51760
6. erythritol + ATP + H2O = erythritol + ADP + phosphate + H+
   enzyme:  (EC 7.5.2)
   note: natural substrates
   ids: MetaCyc TRANS-RXN-462
Gene names in square brackets are Swiss-Prot proteins with that EC number.